Theophylline
Felis catus, Comparative Toxicogenomics Database, MeSH D013806

Interactions in context:
- CYP1A1 protein results in decreased methylation of Theophylline (PMID 17097115)
